acyl-CoA
Type: small molecule
Organism: Homo sapiens
Identifier: CHEBI:17984

Targets:
acyl-CoA (small molecule) up-regulates the quantity of 1-phosphatidyl-1D-myo-inositol (small molecule) as its precursor. PMID 18772128
acyl-CoA (small molecule) up-regulates the quantity of coenzyme A(4-) (small molecule) as its precursor. PMID 18772128